# LTBP3
Organism: Homo sapiens
Identifier: Q9NS15
Protein name: Latent-transforming growth factor beta-binding protein 3

Regulation collected from pathway and interaction resources:
- Binding partners, no direction known: PRPF40A [HPRD, SPIKE; PMID 15231748, 16713569]

Intercellular roles and location: ecm, extracellular, intracellular, ligand, ligand regulator, secreted, transmembrane